DNA polymerase epsilon complex
Organism: Homo sapiens
Complex Portal accession: CPX-2108
Also called: Pol epsilon
Assembly: Heterotetramer

Believed to play a role in the elongation of both leading and lagging strands of chromosomal DNA in eukaryotic cells. Required for DNA replication, DNA repair, transcriptional silencing and sister-chromatid cohesion.

Gene Ontology: epsilon DNA polymerase complex (GO:0008622); DNA-directed DNA polymerase activity (GO:0003887); double-stranded DNA binding (GO:0003690); DNA-dependent DNA replication (GO:0006261)

Components:
- tetra-mu3-sulfido-tetrairon (CHEBI:49883), 1 copy
- POLE2 (DNA polymerase epsilon subunit 2, UniProt P56282), 1 copy
- POLE (DNA polymerase epsilon catalytic subunit A, UniProt Q07864), 1 copy
- POLE4 (DNA polymerase epsilon subunit 4, UniProt Q9NR33), 1 copy
- POLE3 (DNA polymerase epsilon subunit 3, UniProt Q9NRF9), 1 copy

EC: 2.7.7.7
Rhea reactions: RHEA:22508
Reactome: R-HSA-68483
PDB structures: 5VBN
Evidence: physical interaction evidence used in manual assertion (ECO:0000353); intact:EBI-867115
References: PMID 12806123, PMID 33051204